Thermodynamics of the reactions of phenylalanine ammonia-lyase (EC 4.3.1.5), NIST TECRDB

L-phenylalanine(aq) = trans-cinnamate(aq) + ammonia(aq)
  Havir E.A.; Hanson K.R.; Biochemistry; 7 1904 (1968). Method: chromatography. Buffer: sodium diphosphate and potassium phosphate + sodium diphosphate (0.08 mol dm-3).
  - K' 7.9, T 303.15 K, pH 6.8, rating B
  - K' 3.9, T 303.15 K, pH 8.5, rating B
  - K' 5.4, T 303.15 K, pH 8.5, rating B
  - K' 6.6, T 303.15 K, pH 8.5, rating B
  - K' 6.7, T 303.15 K, pH 8.5, rating B
  - K' 6, T 303.15 K, pH 6.8, rating B
  - K' 5.2, T 303.15 K, pH 6.8, rating B
  - K' 6.1, T 303.15 K, pH 6.8, rating B
  - K' 7.4, T 303.15 K, pH 6.8, rating B
  - K' 5.5, T 303.15 K, pH 8.5, rating B
  - K' 6.2, T 303.15 K, pH 8.5, rating B
  - K' 8, T 303.15 K, pH 6.8, rating B
  - K' 6.3, T 303.15 K, pH 8.5, rating B
  - K' 5.9, T 303.15 K, pH 6.8, rating B
  - K' 5.7, T 303.15 K, pH 6.8, rating B
  - K' 4.7, T 303.15 K, pH 6.8, rating B
L-phenylalanine(aq) = trans-cinnamate(aq) + ammonia(aq)
  Tewari Y.B.; Gajewski E.; Goldberg R.N.; J. Phys. Chem.; 91 904 (1987). Method: HPLC. Buffer: Tris (0.1 mol dm-3) + HCl.
  - K' 2.09, T 292.15 K, pH 7.62, rating A
  - K' 2.47, T 298.05 K, pH 7.69, rating A
  - K' 3.11, T 304.45 K, pH 7.62, rating A
  - K' 4.48, T 316.45 K, pH 7.23, rating A
  - K' 3.58, T 309.95 K, pH 7.28, rating A
  - K' 3.7, T 309.95 K, pH 7.39, rating A
  - K' 3.61, T 309.95 K, pH 6.98, rating A
  - K' 3.46, T 309.95 K, pH 7.71, rating A
  - K' 1.54, T 285.65 K, pH 7.68, rating A
  - K' 3.74, T 309.95 K, pH 7.25, rating A